Organism: Homo sapiens

Regulation collected from pathway and interaction resources:
Binding partners, no direction known: GIMAP5 [HuRI, IntAct; PMID 25416956, 32296183]; LSMEM1 [HuRI, IntAct; PMID 25416956, 32296183]; STX7 [HINT, HuRI, IntAct; PMID 33961781, 32296183]

Intercellular roles and location: transmembrane, transmembrane predicted

Target: LSMEM2
Identifier: Q8N112
Protein name: Leucine-rich single-pass membrane protein 2